Type: synthetic organic

Targets:
P2Y11 receptor [P2RY11] (agonist, full agonist, selective; pEC50 8.5; human; PMID 10578132, 15893764)
P2Y12 receptor [P2RY12] (antagonist; pKd 8.2; human; PMID 23495690)

Ligand: AR-C67085